EC 2.3.1.165: 6-methylsalicylic-acid synthase (BRENDA)
Reaction: acetyl-CoA + 3 malonyl-CoA + NADPH + H+ = 6-Methylsalicylate + 4 CoA + 3 CO2 + NADP+ + H2O
Class: Transferases > Acyltransferases > Transferring groups other than aminoacyl groups
Synonyms: 6-methylsalicylic acid synthase, 6-methylsalicylic acid synthetase, 6-methylsalicylic-acid synthase, 6-MSA, 6-MSA synthase, 6-MSAS, aomsas, ASPAC_1904397, ASPNIDRAFT_44965, ATX, iPKS, iterative type I polyketide synthase, methylsalicylic acid synthase, MSAS, Pks2, PKS48, YanA
KEGG pathways: Biosynthesis of secondary metabolites
MetaCyc pathways: patulin biosynthesis

Protein:
- Penicillium griseofulvum, Aspergillus terreus, Aspergillus westerdijkiae, Aspergillus aculeatus [Spencer 1992b, Child 1998, Child 1996, Campuzano 1998, Richardson 1999, Panagiotou 2009, Moriguchi 2008, Bacha 2009, Wattanachaisaereekul 2008, Petersen 2015]
- NRRL 2159A; Penicillium griseofulvum, Penicillium griseofulvum NRRL 2159A [Dimroth 1976, Lam 1988, Spencer 1992a]
- NRRL 2159A; also known as Penicillium urticae; Penicillium griseofulvum [Lam 1988, Spencer 1992a]
- gene atx; Aspergillus terreus [Moriguchi 2010]
- recombinant expression in Saccharomyces cerevisiae; Aspergillus terreus [Moriguchi 2006]
- strain DSM 40725; Streptomyces antibioticus [Shao 2006]
- 6MSAS (Q96X07) (and strains NRRL 5253, NRRL 1678, NRRL 5254, IHEM 3076, MUCL 39714 CBS100.11, NRRL 3849, ATCC 24008); Paecilomyces niveus, Paecilomyces niveus NRRL 2615 [Puel 2007]
- P22367; Penicillium griseofulvum [Parascandolo 2016, Hitschler 2019]
- P22367 (expression in Saccharomyces cerevisiae); Penicillium griseofulvum [Wattanachaisaereekul 2006]
- pks2 (Q58K76) (expression in Aspergillus nidulans); Glarea lozoyensis [Lu 2005]
- Q0R4P8; Streptomyces antibioticus [Kallscheuer 2019]
- Q4JIM3 (toxigenic Penicillium expansum strain 7015, genome of non-toxigenic strain FV 268 does not contain msas gene); Penicillium expansum [Sanzani 2009]
- yanA (G3Y419); Aspergillus niger, Aspergillus niger ATCC 1015 [Holm 2014]

Reaction and mechanism:
- acetyl-CoA + 3 malonyl-CoA + NADPH + H+ = 6-methylsalicylate + 4 CoA + 3 CO2 + NADP+ + H2O (6-methylsalicylate synthesis proceeds without catalytic dehydration of the beta-hydroxy triketide intermediate by DH domain which is therefore not required for tetraketide formation. The subsequent aldol cyclization and aromatization of the tetraketide intermediate then form 6-methylsalicylate covalently bound to the ACP phosphopantetheine arm as the thioester. 6-methylsalicylate is released hydrolytically from ATX by the action of the domain hitherto called DH domain, i.e. the thioester hydrolase catalytic domain); Aspergillus terreus [Moriguchi 2010]
- acetyl-CoA + 3 malonyl-CoA + NADPH + H+ = 6-methylsalicylate + 4 CoA + 3 CO2 + NADP+ + H2O (a multienzyme complex with a 4'-phosphopantetheine prosthetic group on the acyl carrier protein, it has a similar sequence to vertebrate type I fatty acid synthase, acetoacetyl-CoA can also act as a starter molecule); Penicillium griseofulvum [Spencer 1992a]
- acetyl-CoA + 3 malonyl-CoA + NADPH + H+ = 6-methylsalicylate + 4 CoA + 3 CO2 + NADP+ + H2O (steric course of the reaction, mechanism); Penicillium griseofulvum [Spencer 1992b]

Natural substrates and products:
- acetyl-CoA + 3 malonyl-CoA + NADPH + H+ -> 6-methylsalicylate + 4 CoA + 3 CO2 + NADP+ + H2O; Aspergillus terreus, Streptomyces antibioticus [Moriguchi 2010, Kallscheuer 2019]
- acetyl-CoA + malonyl-CoA + NADPH + H+ -> 6-methylsalicylate + CoA + CO2 + NADP+ + H2O; Penicillium griseofulvum [Wattanachaisaereekul 2006]
- acetyl-CoA + malonyl-CoA + NADPH -> 6-methylsalicylate + CoA + CO2 + NADP+; Penicillium griseofulvum, Penicillium griseofulvum NRRL 2159A [Dimroth 1976]
- acetyl-CoA + malonyl-CoA + NADPH -> 6-methylsalicylate + CoA + CO2 + NADP+ (first enzyme of patulin biosynthetic pathway); Penicillium griseofulvum, Penicillium griseofulvum NRRL 2159A [Lam 1988]
- acetyl-CoA + malonyl-CoA + NADPH => 6-methylsalicylate + CoA + CO2 + NADP+; Aspergillus westerdijkiae [Bacha 2009]

Substrates and products:
- no enzymatic dehydration takes place at a triketide stage of 6-MSA assembly, so loss of water must occur at the tetraketide stage. The enzyme is able to accept malonate surrogates of different chain lengths and bearing various functionalities (including alkyne and fluorine moieties) at different positions and for every round of chain extension, and also to generate novel pentaketide products; Penicillium griseofulvum [Parascandolo 2016]
- the truncated enzyme, THID mutant, hydrolyzes the model substrate 6-methylsalicylic acid-N-acetylcysteamine; Aspergillus terreus [Moriguchi 2010]
- acetoacetyl-CoA + 3 malonyl-CoA + NADPH + H+ -> 6-methyl triacetic acid lactone + CoA + NADP+; Penicillium griseofulvum [Parascandolo 2016]
- acetoacetyl-CoA + malonyl-CoA + NADPH -> ?; Penicillium griseofulvum, Penicillium griseofulvum NRRL 2159A [Spencer 1992a]
- acetoacetyl-CoA + malonyl-CoA -> 6-methyl triacetic acid lactone + CoA (5% of the rate of 6-methylsalicylic acid synthesis); Penicillium griseofulvum [Campuzano 1998]
- acetyl-CoA + 3 malonyl-CoA + NADPH + H+ -> 6-methylsalicylate + 4 CoA + 3 CO2 + NADP+ + H2O; Penicillium griseofulvum, Aspergillus niger, Aspergillus niger ATCC 1015, Aspergillus aculeatus [Parascandolo 2016, Holm 2014, Petersen 2015]
- acetyl-CoA + 3 malonyl-CoA + NADPH + H+ -> 6-methylsalicylate + 4 CoA + 3 CO2 + NADP+ + H2O (ATX by itself can synthesize tetraketide and release 6-methylsalicylate as the free acid without involvement of serine protease-type thioesterase, the product 6-methylsalicylate is retained on the acyl-carrier-protein until its release from ATX, product-releasing mechanism, overview); Aspergillus terreus [Moriguchi 2010]
- acetyl-CoA + malonyl-CoA + NADPH -> 6-methylsalicylate + CoA + CO2 + NADP+; Penicillium griseofulvum, Penicillium griseofulvum NRRL 2159A, Aspergillus terreus [Lam 1988, Spencer 1992a, Spencer 1992b, Child 1998, Child 1996, Campuzano 1998, Richardson 1999, Moriguchi 2008, Wattanachaisaereekul 2008]
- acetyl-CoA + malonyl-CoA -> triacetic lactone; Penicillium griseofulvum [Campuzano 1998]
- acetyl-CoA + malonyl-CoA -> triacetic lactone (exclusive product in the absence of NADPH, 5:1 ratio of 6-methylsalicylic acid to triacetic acid lactone at 0.0005 mM NADPH, less than 1% triacetic acid lactone at 0.012 mM NADPH); Penicillium griseofulvum, Penicillium griseofulvum NRRL 2159A [Spencer 1992a]
- acetyl-CoA + N-acetylcysteamine + NADPH -> ?; Penicillium griseofulvum [Richardson 1999]
- acetyl-CoA + pantetheine -> acetyl pantetheine + CoA; Penicillium griseofulvum, Penicillium griseofulvum NRRL 2159A [Dimroth 1976]
- butyryl-CoA + malonyl-CoA -> 6-propyl triacetic acid lactone + CoA (5% of the rate of 6-methylsalicylic acid synthesis); Penicillium griseofulvum [Campuzano 1998]
- crotonyl-CoA + malonyl-CoA -> 6-(2-propene) triacetic acid lactone + CoA (5% of the rate of 6-methylsalicylic acid synthesis); Penicillium griseofulvum [Campuzano 1998]
- heptanoyl-CoA + malonyl-CoA -> 6-hexyl triacetic acid lactone + CoA (5% of the rate of 6-methylsalicylic acid synthesis); Penicillium griseofulvum [Campuzano 1998]
- hexanoyl-CoA + malonyl-CoA -> 6-pentyl triacetic acid lactone + CoA (5% of the rate of 6-methylsalicylic acid synthesis); Penicillium griseofulvum [Campuzano 1998]
- propionyl-CoA + malonyl-CoA + NADPH -> 6-ethylsalicylate + CoA + CO2 + NADP+; Penicillium griseofulvum, Penicillium griseofulvum NRRL 2159A [Dimroth 1976]
- propionyl-CoA + malonyl-CoA -> 6-ethyl triacetic acid lactone + CoA (5% of the rate of 6-methylsalicylic acid synthesis); Penicillium griseofulvum [Campuzano 1998]
- propionyl-CoA + pantetheine -> propionyl pantetheine + CoA (13 times slower rate compared to acetyl-CoA); Penicillium griseofulvum, Penicillium griseofulvum NRRL 2159A [Dimroth 1976]
- valeryl-CoA + malonyl-CoA -> 6-butyl triacetic acid lactone + CoA (5% of the rate of 6-methylsalicylic acid synthesis); Penicillium griseofulvum [Campuzano 1998]

Cofactors:
- NADPH; Penicillium griseofulvum, Aspergillus terreus [Dimroth 1976, Lam 1988, Moriguchi 2010]

Activators (+):
- in order to activate 6-MSAS a 4'-phosphopantetheinyl transferase, PPTase, is required, therefor a Bacillus subtilis or a Aspergillus nidulans PPTase is coexpressed in yeast; Penicillium griseofulvum [Wattanachaisaereekul 2006]

Inhibitors (-):
- no inhibition by phenylmethylsulfonyl fluoride, a serine protease-type thioesterase inhibitor at 1 mM; Aspergillus terreus [Moriguchi 2010]
- (2S,3R)-2,3-epoxy-4-oxo-7,10-dodecadienoylamide (0.0014 mM, complete inactivation after 40 min, acetyl-CoA protects); Penicillium griseofulvum [Child 1996]
- (2S,3R)-2,3-epoxy-4-oxo-7,10-dodecadienoylamide (mycotoxin produced by Cephalosporium caerulens, trivial name cerulenin, 0.2 mM, complete inactivation after approx. 30 min, second-order rate constant for the reaction with 6-methylsalicylic acid synthase: 13.8 M/s, acetyl-CoA protects, site of modification: Cys204); Penicillium griseofulvum [Child 1998]
- 1,3-dibromo-propane-2-one (0.02 mM, complete inactivation after 40 min, acetyl-CoA protects); Penicillium griseofulvum [Spencer 1992a]
- 1,3-dibromo-propane-2-one (very rapid inactivation, inactivation half-life: 7 s); Penicillium griseofulvum [Child 1996]
- 5,5'-dithiobis(2-nitrobenzoic acid) (0.01 mM, rapid inactivation, inactivation half-life: approx. 15 s, both acetyl-CoA and malonyl-CoA protect); Penicillium griseofulvum [Child 1996]
- iodoacetamide (0.5 mM, complete inactivation of synthetase activity after 15 min at 0°C, enzyme is then able to decarboxlate malonyl-CoA); Penicillium griseofulvum [Dimroth 1976]
- iodoacetamide (100 mM, complete inactivation after 45 min, site of modification: Cys204); Penicillium griseofulvum [Child 1998]
- iodoacetamide (100fold molar excess, complete inactivation after 30 min); Penicillium griseofulvum [Child 1996]
- NAD+ (0.3 mM, 21% inhibition in crude extracts); Penicillium griseofulvum [Lam 1988]
- NADH (0.3 mM, 26% inhibition in crude extracts); Penicillium griseofulvum [Lam 1988]
- NADP+ (0.3 mM, 21% inhibition in crude extracts); Penicillium griseofulvum [Lam 1988]
- nicotinamide hypoxanthine dinucleotide phosphate (reduced form, 0.3 mM, 32% inhibition in crude extracts, oxidized form, 0.3 mM, 24% inhibition in crude extracts); Penicillium griseofulvum [Lam 1988]

KM:
- 0.007 mM for malonyl-CoA; Penicillium griseofulvum [Spencer 1992a]
- 0.01 mM for acetyl-CoA; Penicillium griseofulvum [Spencer 1992a]
- 0.012 mM for NADPH; Penicillium griseofulvum [Spencer 1992a]
- 0.065 mM for acetoacetyl-CoA; Penicillium griseofulvum [Spencer 1992a]
- 12.3 mM for 6-Methylsalicylate (release from enzyme/acyl-carrier-protein, recombinant His6-tagged ATX, pH 7.5, 25°C); Aspergillus terreus [Moriguchi 2010]
- 5.76 mM for 6-Methylsalicylate (release from enzyme/acyl-carrier-protein, recombinant His6-tagged THID mutant, pH 7.5, 25°C); Aspergillus terreus [Moriguchi 2010]

kcat:
- 0.0125 s-1 for 6-Methylsalicylate (release from enzyme/acyl-carrier-protein, recombinant His6-tagged THID mutant, pH 7.5, 25°C); Aspergillus terreus [Moriguchi 2010]
- 0.023 s-1 for 6-Methylsalicylate (release from enzyme/acyl-carrier-protein, recombinant His6-tagged ATX, pH 7.5, 25°C); Aspergillus terreus [Moriguchi 2010]

Specific activity:
- 0.245 µmol/min/mg; Penicillium griseofulvum [Spencer 1992a]

Function:
- evolution (6-methylsalicylic acid synthase belongs to the iterative type I polyketide synthases); Aspergillus terreus [Moriguchi 2010]
- metabolism (in toxigenic Penicillium expansum strains msas is involved in the biosynthesis of the mycotoxin patulin which is toxic for animals and plants); Penicillium expansum [Sanzani 2009]
- metabolism (production of 6-methylsalicylic acid as the first step in biosythesis of isoasperlactone and asperlactone); Aspergillus westerdijkiae [Bacha 2009]
- physiological function (6-methylsalicylic acid synthase from Aspergillus terreus is not involved in dehydration of the beta-hydroxytriketide intermediate tethered on the acyl carrier protein but catalyzes thioester hydrolysis to release the product from the acyl carrier protein, via its thioester hydrolase domain, a product-releasing domain that is located in the middle of a multidomain iterative type I polyketide synthase, ATX by itself can synthesize tetraketide and release 6-methylsalicylate as the free acid without involvement of serine protease-type thioesterase, product-releasing mechanism, overview); Aspergillus terreus [Moriguchi 2010]
- physiological function (enzyme is involved in synthesis of yanuthones D and E); Aspergillus niger [Holm 2014]
- physiological function (in Aspergillus aculeatus, 6-methylsalicylic acid is incorporated into aculinic acid, which further incorporates into three compounds named aculins A and B, and epi-aculin A); Aspergillus aculeatus [Petersen 2015]

Expression:
- down-regulated (5 mg/ml of both the phenolic compounds quercetin and umbelliferone decrease the expression of msas); Penicillium expansum [Sanzani 2009]
- up-regulated (5 mg/ml of the phenolic compounds quercetin or umbelliferone slightly increases the expression of msas); Penicillium expansum [Sanzani 2009]

Variants:
- N-terminal deletion mutant ATXN1 lacking 44 amino acids, catalytically active. N-terminal deletion mutant ATXN2 lacking 81 amino acids including part of the ketosynthase domain, loss of catalytic activity. Both ATXC1 lacking 9 carboxyterminal amino acids and ATXC2 lacking 21 carboxyterminal amino acids including part of the conserved acyl carrier protein domain are inactive. Coexpression of inactive mutants ATXN2 with ATXC1 or ATXC2 results in restauration of activity. Identification of an interdomain region required for the formation of the active reaction center; Aspergillus terreus [Moriguchi 2006]
- Saccharomyces cerevisiae strain IBT100083 with a ACC1-TEF1 promoter produces high levels of acetyl-CoA carboxylase (ACC1) which catalyzes the conversion of acetyl-CoA to malonyl-CoA. Hence, more substrate for 6-methylsalicylic acid synthase is available resulting in a higher 6-MSA production.; Penicillium griseofulvum [Wattanachaisaereekul 2008]
- aomsas disruption mutants are not able to produce 6-methylsalicylic acid, isoasperlactone and asperlactone; Aspergillus westerdijkiae [Bacha 2009]
- construction of the THID mutant protein, a His-tagged 61 kDA 541-amino acid region containing thioester hydrolase domain and its downstream, THID shows catalytic activity to hydrolyze a model substrate 6-methylsalicylic acid-N-acetylcysteamine. The complementation of thioester domain-deficient mutant THm by THID protein in the recombinant Escherichia coli expression system; Aspergillus terreus [Moriguchi 2010]
- deletion of one of the 6-methylsalicylic acid synthase domains ketosynthase, acyltransferase, dehydratase, ketoreductase, or acyl carrier protein results in a lost of catalytic activity; Aspergillus terreus [Moriguchi 2008]
- C216A (mutant without catalytic activity); Aspergillus terreus [Moriguchi 2008]
- H939A (mutant with catalytic activity); Aspergillus terreus [Moriguchi 2008]
- H958A (mutation in the THID active site); Penicillium griseofulvum [Parascandolo 2016]
- H972A (site-directed mutagenesis, the reaction intermediate is bound to the thioester hydrolase domain of ATX formed in the presence of NADPH, and is released as 6-methylsalicylic acid by both the intact ATX and by truncated THID mutant in trans); Aspergillus terreus [Moriguchi 2010]
- S1761A (mutant without catalytic activity); Aspergillus terreus [Moriguchi 2008]
- S667A (mutant without catalytic activity); Aspergillus terreus [Moriguchi 2008]

Subunits:
- 6-methylsalicylic acid synthase from Penicillium patulum consist of ketosynthase (KS), acyltransferase (AT), dehydratase (DH), ketoreductase (KR), and acyl carrier protein (ACP) domains; Penicillium griseofulvum [Moriguchi 2008]
- ATX does not have a conserved thioesterase GXSXG motif; Aspergillus terreus [Moriguchi 2010]
- homotetramer (every subunit of 6-methylsalicylic acid synthase from Aspergillus terreus consist of ketosynthase (KS), acyltransferase (AT), dehydratase (DH), ketoreductase (KR), and acyl carrier protein (ACP) domain, proposed from deletion mutant analyses); Aspergillus terreus [Moriguchi 2008]
- tetramer; Aspergillus terreus [Moriguchi 2010]
- tetramer (alpha4, 4 * 180000, SDS-PAGE); Penicillium griseofulvum [Spencer 1992a]

Molecular weight:
- 180000 Da (alpha4, 4 * 180000, SDS-PAGE); Penicillium griseofulvum [Spencer 1992a]
- 190000 Da; Penicillium griseofulvum [Moriguchi 2008]
- 750000 Da (gel filtration); Penicillium griseofulvum [Spencer 1992a]

pH optimum:
- 7.5 (assay at); Aspergillus terreus [Moriguchi 2010]
- 7.6; Penicillium griseofulvum [Spencer 1992a]

pH range:
- 6.5-9; Penicillium griseofulvum [Spencer 1992a]

Temperature optimum:
- 25 °C (assay at); Aspergillus terreus [Moriguchi 2010]

pH stability:
- 7.6 (more than 60% activity remains after 120 min at 30°C in the presence of PMSF, NADPH, acetyl-CoA and dithiothreitol); Penicillium griseofulvum [Lam 1988]

Thermal stability:
- 30 °C (half-life in crude extracts in the presence of 1 mM PMSF: 53 min); Penicillium griseofulvum [Lam 1988]
- 30 °C (half-life in crude extracts in the presence of 1.5 mM NAD+: 27 min); Penicillium griseofulvum [Lam 1988]
- 30 °C (half-life in crude extracts in the presence of 1.5 mM NADH: 27 min); Penicillium griseofulvum [Lam 1988]
- 30 °C (half-life in crude extracts in the presence of 1.5 mM NADP+: 36 min); Penicillium griseofulvum [Lam 1988]
- 30 °C (half-life in crude extracts in the presence of 1.5 mM NADPH, 1 mM PMSF, 0.25 mM acetyl-CoA, 0.75 mM malonyl-CoA and 10 mM dithiothreitol: 188 min); Penicillium griseofulvum [Lam 1988]
- 30 °C (half-life in crude extracts in the presence of 1.5 mM NADPH: 38 min); Penicillium griseofulvum [Lam 1988]
- 30 °C (half-life in crude extracts: 16 min); Penicillium griseofulvum [Lam 1988]

Stability:
- activity is lost upon storage; Penicillium griseofulvum [Dimroth 1976]
- PMSF and benzamidine in disruption buffer extend half-life from 20 min to 6 h, 15% glycerol and proteinase inhibitors further improve stability; Penicillium griseofulvum [Spencer 1992a]
- very sensitive to proteolysis, significant stabilization by a combination of NADPH, acetyl-CoA, malonyl-CoA, PMSF, and dithitothreitol; Penicillium griseofulvum [Lam 1988]

Storage:
- -70°C, ammonium sulfate precipitate, loss of 5% activity per month; Penicillium griseofulvum [Spencer 1992a]

Cloning:
- expressed in Aspergillus nidulans; Penicillium griseofulvum [Panagiotou 2009]
- expressed in Saccharomyces cerevisiae; Aspergillus terreus, Penicillium griseofulvum [Moriguchi 2008, Wattanachaisaereekul 2008]
- expression in Aspergillus nidulans; Aspergillus niger [Holm 2014]
- expression in Escherichia coli; Penicillium griseofulvum [Parascandolo 2016]
- expression in Escherichia coli and Saccharomyces cerevisiae can be used for 4-hydroxy-6-methyl-2-pyrone production; Penicillium griseofulvum [Richardson 1999]
- for expression in Saccharomyces cerevisiae; Penicillium griseofulvum [Wattanachaisaereekul 2006]
- functional expression in Aspergillus nidulans; Glarea lozoyensis [Lu 2005]
- functional expression of ATX in Escherichia coli strain BL21(DE3)-CodonPlus RIPL, expression of N-terminally His6-tagged ATX and its thioester hydrolase domain, and the truncated mutant enzyme form, THID; Aspergillus terreus [Moriguchi 2010]
- into the PCR2.1 Topo cloning kit; Paecilomyces niveus [Puel 2007]
- paart of Chl gene cluster of chlorothricin producer Streptomyces antibioticus; Streptomyces antibioticus [Shao 2006]

Purification:
- ammonium sulfate, poly(ethylene glycol) 6000, DEAE-Sepharose, hydroxyapatite, Mono Q; Penicillium griseofulvum [Spencer 1992a]
- recombinant N-terminally His6-tagged ATX and its thioester hydrolase domain, and the truncated mutant enzyme form, THID, from Escherichia coli strain BL21(DE3)-CodonPlus RIPL, by nickel affinity chromatography, and THID further by anion exchange chromatography, followed by gel filtration; Aspergillus terreus [Moriguchi 2010]

Application:
- biotechnology (biotechnological de novo production of m-cresol from sugar in complex yeast extract-peptone medium with the yeast Saccharomyces cerevisiae. A heterologous pathway based on the decarboxylation of the polyketide 6-methylsalicylic acid is introduced into a CEN.PK yeast strain. Overexpression of codon-optimized 6-methylsalicylic acid synthase from Penicillium patulum together with activating phosphopantetheinyl transferase npgA from Aspergillus nidulans results in up to 367 mg/l 6-methylsalicylic acid production. Additional genomic integration of the genes have a strongly promoting effect and 6-methylsalicylic acid titers reach more than 2 g/l. Simultaneous expression of 6-methylsalicylic acid decarboxylase patG from Aspergillus clavatus leads to the complete conversion of 6-methylsalicylic acid and production of up to 589 mg/L m-cresol); Penicillium griseofulvum [Hitschler 2019]
- biotechnology (functional heterologous expression of enzyme requires the presence of a 4-phosphoantetheinyl transferase for activation. Coexpression of both enzymes results in production of 6-methylsalicylic acid in good yields); Penicillium griseofulvum [Wattanachaisaereekul 2006]
- biotechnology (polyketides are a group of natural products that have gained much interest due to their use as antibiotics, cholesterol lowering agents, immunosuppressors and other drugs, it is therefor of general interest to transfer polyketide synthase genes into heterologous hosts that can overproduce the corresponding polyketides); Penicillium griseofulvum [Wattanachaisaereekul 2006]
- biotechnology (production of 6-methylsalicylic acid which is used as human pharmaceutical); Penicillium griseofulvum [Panagiotou 2009, Wattanachaisaereekul 2008]
- biotechnology (production of unnatural polyketides e.g. 4-hydroxy-6-methyl-2-pyrone in E. coli and yeast after heterologous expression of the enzyme); Penicillium griseofulvum [Richardson 1999]
- food industry (the identified genes can be used as a target for PCR-based methodologies to detect the fungi responsible for producing patulin in the foodstuffs); Paecilomyces niveus [Puel 2007]
- medicine (production of 6-methylsalicylic acid which is used as human pharmaceutical); Penicillium griseofulvum [Panagiotou 2009, Wattanachaisaereekul 2008]
- synthesis (Corynebacterium glutamicum is used as a host for polyketide production. 6-Methylsalicylic acid synthase ChlB1 from Streptomyces antibioticus is introduced into this bacterium (ChlB1Sa). Challenges related to protein folding can be overcome by translation fusion of ChlB1Sa to the C-terminus of the maltose-binding protein MalE from Escherichia coli. ChlB1Sa is also active in the absence of a heterologous 4'-phosphopantetheinyl transferase, which leads to the discovery that the endogenous 4'-phosphopantetheinyl transferases PptACg of Corynebacterium glutamicum can also activate ChlB1Sa. 6-Methylsalicylic acid is an important building block in the biosynthesis of several antibiotics, including chlorothricin, maduropeptin, pactamycin, and polyketomycin); Streptomyces antibioticus [Kallscheuer 2019]
- synthesis (biotechnological de novo production of m-cresol from sugar in complex yeast extract-peptone medium with the yeast Saccharomyces cerevisiae. A heterologous pathway based on the decarboxylation of the polyketide 6-methylsalicylic acid is introduced into a CEN.PK yeast strain. Overexpression of codon-optimized 6-methylsalicylic acid synthase from Penicillium patulum together with activating phosphopantetheinyl transferase npgA from Aspergillus nidulans results in up to 367 mg/l 6-methylsalicylic acid production. Additional genomic integration of the genes have a strongly promoting effect and 6-methylsalicylic acid titers reach more than 2 g/l. Simultaneous expression of 6-methylsalicylic acid decarboxylase patG from Aspergillus clavatus leads to the complete conversion of 6-methylsalicylic acid and production of up to 589 mg/L m-cresol); Penicillium griseofulvum [Hitschler 2019]

Names used:
- 6-methylsalicylic acid synthase; Paecilomyces niveus, Penicillium griseofulvum, Aspergillus terreus [Puel 2007, Panagiotou 2009, Moriguchi 2008, Wattanachaisaereekul 2008, Moriguchi 2010, Hitschler 2019]
- 6-methylsalicylic acid synthetase; Penicillium expansum [Sanzani 2009]
- 6-methylsalicylic-acid synthase; Penicillium griseofulvum [Wattanachaisaereekul 2006]
- 6-MSA; Penicillium griseofulvum, Aspergillus aculeatus [Moriguchi 2008, Petersen 2015]
- 6-MSA synthase; Penicillium griseofulvum [Panagiotou 2009]
- 6-MSAS; Streptomyces antibioticus, Penicillium griseofulvum, Paecilomyces niveus [Shao 2006, Wattanachaisaereekul 2006, Puel 2007, Wattanachaisaereekul 2008]
- aomsas; Aspergillus westerdijkiae [Bacha 2009]
- ASPAC_1904397; Aspergillus aculeatus [Petersen 2015]
- ASPNIDRAFT_44965; Aspergillus niger [Holm 2014]
- ATX; Aspergillus terreus [Moriguchi 2006, Moriguchi 2010]
- ATX (6-methylsalicylic acid synthase from Aspergillus terreus); Aspergillus terreus [Moriguchi 2008]
- ChlB1; Streptomyces antibioticus [Kallscheuer 2019]
- iPKS (6-methylsalicylic acid synthase belongs to the iterative type I polyketide synthases (iPKSs), which consist of ketosynthase (KS), acyltransferase (AT), and acyl carrier protein (ACP) domains as a minimum, with additional domains such as ketoreductase (KR), methyltransferase (MeT), and Claisen cyclase (CYC), all on single polypeptides.); Aspergillus terreus, Penicillium griseofulvum [Moriguchi 2008]
- iterative type I polyketide synthase (6-methylsalicylic acid synthase belongs to the iterative type I polyketide synthases (iPKSs), which consist of ketosynthase (KS), acyltransferase (AT), and acyl carrier protein (ACP) domains as a minimum, with additional domains such as ketoreductase (KR), methyltransferase (MeT), and Claisen cyclase (CYC), all on single polypeptides.); Aspergillus terreus, Penicillium griseofulvum [Moriguchi 2008]
- methylsalicylic acid synthase; Aspergillus westerdijkiae [Bacha 2009]
- MSAS; Penicillium expansum, Aspergillus terreus, Penicillium griseofulvum [Sanzani 2009, Moriguchi 2010, Hitschler 2019]
- Pks2; Glarea lozoyensis [Lu 2005]
- PKS48; Aspergillus niger [Holm 2014]
- YanA; Aspergillus niger [Holm 2014]

References:
[Dimroth 1976] Dimroth, P.; Ringelmann, E.; Lynen, F. 6-Methylsalicylic acid synthetase from Penicillium patulum. Some catalytic properties of the enzyme and its relation to fatty acid synthetase (1976), Eur. J. Biochem., 68, 591-596.
[Lam 1988] Lam, K.S.; Neway, J.O.; Gaucher, G.M. In vitro stabilization of 6-methylsalicylic acid synthetase from Penicillium urticae (1988), Can. J. Microbiol., 34, 30-37.
[Spencer 1992a] Spencer, J.B.; Jordan, P.M. Purification and properties of 6-methylsalicylic acid synthase from Penicillium patulum (1992), Biochem. J., 288, 839-846.
[Spencer 1992b] Spencer, J.B.; Jordan, P.M. Investigation of the mechanism and steric course of the reaction catalyzed by 6-methylsalicylic acid synthase from Penicillium patulum using (R)-[1-13C;2-2H] and (S)-[1-13C; 2-2H]malonates (1992), Biochemistry, 31, 9107-9116.
[Child 1998] Child, C.J.; Shoolingin-Jordan, P.M. Inactivation of the polyketide synthase, 6-methylsalicylic acid synthase, by the specific modification of Cys-204 of the beta-ketoacyl synthase by the fungal mycotoxin cerulenin (1998), Biochem. J., 330, 933-937.
[Child 1996] Child, C.J.; Spencer, J.B.; Bhogal, P.; Shoolingin-Jordan, P.M. Structural similarities between 6-methylsalicylic acid synthase from Penicillium patulum and vertebrate type I fatty acid synthase: evidence from thiol modification studies (1996), Biochemistry, 35, 12267-12274.
[Campuzano 1998] Campuzano, I.D.G.; Shoolingin-Jordan, P.M. Incubation of 6-methylsalicylic acid synthase with alternative starter units in the absence of NADPH and the identification of the resulting triaceticacid lactones (1998), Biochem. Soc. Trans., 26, S284.
[Richardson 1999] Richardson, M.T.; Pohl, N.L.; Kealey, J.T.; Khosla, C. Tolerance and specificity of recombinant 6-methylsalicylic acid synthase (1999), Metab. Eng., 1, 180-187.
[Shao 2006] Shao, L.; Qu, X.; Jia, X.; Zhao, Q.; Tian, Z.; Wang, M.; Tang, G.; Liu, W. Cloning and characterization of a bacterial iterative type I polyketide synthase gene encoding the 6-methylsalicyclic acid synthase (2006), Biochem. Biophys. Res. Commun., 345, 133-139.
[Wattanachaisaereekul 2006] Wattanachaisaereekul, S.; Lantz, A.E.; Nielsen, M.L.; Andresson, O.S.; Nielsen, J. Optimization of heterologous production of the polyketide 6-MSA in Saccharomyces cerevisiae (2006), Biotechnol. Bioeng., 97, 893-900.
[Moriguchi 2006] Moriguchi, T.; Ebizuka, Y.; Fujii, I. Analysis of subunit interactions in the iterative type I polyketide synthase ATX from Aspergillus terreus (2006), Chembiochem, 7, 1869-1874.
[Lu 2005] Lu, P.; Zhang, A.; Dennis, L.M.; Dahl-Roshak, A.M.; Xia, Y.Q.; Arison, B.; An, Z.; Tkacz, J.S. A gene (pks2) encoding a putative 6-methylsalicylic acid synthase from Glarea lozoyensis (2005), Mol. Genet. Genomics, 273, 207-216.
[Puel 2007] Puel, O.; Tadrist, S.; Delaforge, M.; Oswald, I.P.; Lebrihi, A. The inability of Byssochlamys fulva to produce patulin is related to absence of 6-methylsalicylic acid synthase and isoepoxydon dehydrogenase genes (2007), Int. J. Food Microbiol., 115, 131-139.
[Panagiotou 2009] Panagiotou, G.; Andersen, M.R.; Grotkjaer, T.; Regueira, T.B.; Nielsen, J.; Olsson, L. Studies on the production of fungal polyketides in Aspergillus nidulans using systems biology tools (2009), Appl. Environ. Microbiol., 75, 2212-2220.
[Moriguchi 2008] Moriguchi, T.; Ebizuka, Y.; Fujii, I. Domain-domain interactions in the iterative type I polyketide synthase ATX from Aspergillus terreus (2008), ChemBioChem, 9, 1207-1212.
[Sanzani 2009] Sanzani, S.; Schena, L.; Nigro, F.; de Girolamo, A.; Ippolito, A. Effect of quercetin and umbelliferone on the transcript level of Penicillium expansum genes involved in patulin biosynthesis (2009), Eur. J. Plant Pathol., 125, 223-233.
[Bacha 2009] Bacha, N.; Dao, H.P.; Atoui, A.; Mathieu, F.; OCallaghan, J.; Puel, O.; Liboz, T.; Dobson, A.D.; Lebrihi, A. Cloning and characterization of novel methylsalicylic acid synthase gene involved in the biosynthesis of isoasperlactone and asperlactone in Aspergillus westerdijkiae (2009), Fungal Genet. Biol., 46, 742-749.
[Wattanachaisaereekul 2008] Wattanachaisaereekul, S.; Lantz, A.E.; Nielsen, M.L.; Nielsen, J. Production of the polyketide 6-MSA in yeast engineered for increased malonyl-CoA supply (2008), Metab. Eng., 10, 246-254.
[Moriguchi 2010] Moriguchi, T.; Kezuka, Y.; Nonaka, T.; Ebizuka, Y.; Fujii, I. Hidden function of catalytic domain in 6-methylsalicylic acid synthase for product release (2010), J. Biol. Chem., 285, 15637-15643.
[Parascandolo 2016] Parascandolo, J.S.; Havemann, J.; Potter, H.K.; Huang, F.; Riva, E.; Connolly, J.; Wilkening, I.; Song, L.; Leadlay, P.F.; Tosin, M. Insights into 6-methylsalicylic acid bio-assembly by using chemical probes (2016), Angew. Chem. Int. Ed. Engl., 55, 3463-3467.
[Holm 2014] Holm, D.K.; Petersen, L.M.; Klitgaard, A.; Knudsen, P.B.; Jarczynska, Z.D.; Nielsen, K.F.; Gotfredsen, C.H.; Larsen, T.O.; Mortensen, U.H. Molecular and chemical characterization of the biosynthesis of the 6-MSA-derived meroterpenoid yanuthone D in Aspergillus niger (2014), Chem. Biol., 21, 519-529.
[Petersen 2015] Petersen, L.; Holm, D.; Gotfredsen, C.; Mortensen, U.; Larsen, T. Investigation of a 6-MSA synthase gene cluster in Aspergillus aculeatus reveals 6-MSA-derived aculinic acid, aculins A-B and epi-Aculin A (2015), ChemBioChem, 16, 2200-2204.
[Kallscheuer 2019] Kallscheuer, N.; Kage, H.; Milke, L.; Nett, M.; Marienhagen, J. Microbial synthesis of the type I polyketide 6-methylsalicylate with Corynebacterium glutamicum (2019), Appl. Microbiol. Biotechnol., 103, 9619-9631 .
[Hitschler 2019] Hitschler, J.; Boles, E. De novo production of aromatic m-cresol in Saccharomyces cerevisiae mediated by heterologous polyketide synthases combined with a 6-methylsalicylic acid decarboxylase (2019), Metab. Eng. Commun., 9, e00093 .